Xylulokinase (LOC100137697 protein, xylb, UniProt A9UMP5)

Organism: not recorded

Reactions catalysed
Adenosine triphosphate + D-Xylulose <=> Adenosine diphosphate + Xylulose 5-phosphate